Cellulose degradation in Aspergillus flavus (strain ATCC 200026 / FGSC A1120 / IAM 13836 / NRRL 3357 / JCM 12722 / SRRC 167)

Class: Glycan metabolism

Member: Probable beta-glucosidase A, gene bglA, UniProt B8NRX2, EC 3.2.1.21
  Hydrolysis of terminal, non-reducing beta-D-glucosyl residues with release of beta-D-glucose.
  Location: Secreted
  Function: Beta-glucosidases are one of a number of cellulolytic enzymes involved in the degradation of cellulosic biomass. Catalyzes the last step releasing glucose from the inhibitory cellobiose (By similarity).
Member: Probable beta-glucosidase C, gene bglC, UniProt B8NGU6, EC 3.2.1.21
  Hydrolysis of terminal, non-reducing beta-D-glucosyl residues with release of beta-D-glucose.
  Location: Secreted
  Function: Beta-glucosidases are one of a number of cellulolytic enzymes involved in the degradation of cellulosic biomass. Catalyzes the last step releasing glucose from the inhibitory cellobiose (By similarity).
Member: Probable beta-glucosidase D, gene bglD, UniProt B8NJF4, EC 3.2.1.21
  Hydrolysis of terminal, non-reducing beta-D-glucosyl residues with release of beta-D-glucose.
  Location: Secreted
  Function: Beta-glucosidases are one of a number of cellulolytic enzymes involved in the degradation of cellulosic biomass. Catalyzes the last step releasing glucose from the inhibitory cellobiose (By similarity).
Member: Probable beta-glucosidase F, gene bglF, UniProt B8NP65, EC 3.2.1.21
  Hydrolysis of terminal, non-reducing beta-D-glucosyl residues with release of beta-D-glucose.
  Location: Secreted
Member: Probable beta-glucosidase G, gene bglG, UniProt B8NMR5, EC 3.2.1.21
  Hydrolysis of terminal, non-reducing beta-D-glucosyl residues with release of beta-D-glucose.
  Location: Secreted
  Function: Beta-glucosidases are one of a number of cellulolytic enzymes involved in the degradation of cellulosic biomass. Catalyzes the last step releasing glucose from the inhibitory cellobiose (By similarity).
Member: Probable beta-glucosidase H, gene bglH, UniProt B8NPL7, EC 3.2.1.21
  Hydrolysis of terminal, non-reducing beta-D-glucosyl residues with release of beta-D-glucose.
  Location: Secreted
Member: Probable beta-glucosidase I, gene bglI, UniProt B8NDE2, EC 3.2.1.21
  Hydrolysis of terminal, non-reducing beta-D-glucosyl residues with release of beta-D-glucose.
  Location: Secreted
Member: Probable beta-glucosidase M, gene bglM, UniProt B8N5S6, EC 3.2.1.21
  Hydrolysis of terminal, non-reducing beta-D-glucosyl residues with release of beta-D-glucose.
  Location: Secreted
Member: Probable beta-glucosidase btgE, gene btgE, UniProt B8MXP5, EC 3.2.1.21
  Hydrolysis of terminal, non-reducing beta-D-glucosyl residues with release of beta-D-glucose.
  Location: Secreted, cell wall
  Function: Beta-glucosidases are one of a number of cellulolytic enzymes involved in the degradation of cellulosic biomass. Catalyzes the last step releasing glucose from the inhibitory cellobiose (By similarity).
